Card6: innate immunity interactions
Curated in InnateDB. Organism: Mus musculus.

RIPK1 physically interacts with Card6 (physical interaction). anti tag coimmunoprecipitation, kidney cell line, PMID 16418290